Pathway figure: Liraglutide preserves CD34+ stem cells from dysfunction Induced by high glucose exposure
Paper: Liraglutide preserves CD34+ stem cells from dysfunction Induced by high glucose exposure. Annalisa Sforza, et al. Cardiovasc Diabetol. 2022;21:51. PMC8994898, F1
Text mining of the figure suggests these Homo sapiens genes: CD34, GLP1R

Caption: Schematic representation of the study. CD34+ HSPCs were isolated via Mac-sorting from cord blood and characterized for GLP-1R transcript and protein expression levels, and downstream signaling pathway activation. Then, CD34+ HSPCs were expanded in HG condition with or without LIRA (A). In a different experimental setting the cells were treated with LIRA only after the loss of glucose tolerance (B). CD34+ HSPCs cultured in NG (30 mM mannitol) condition were used as control (A, B). Proliferation, migration and oxidative stress were finally assessed at the end of experiments. GLP-1R = glucagone-like peptide 1 receptor; HG = high glucose; LIRA = liraglutide; NG = normal glucose
